Pathway figure: Design of disease network based on mRNA expression analysis and effects of cytokines, chemokines and growth factors described in the literature
Paper: Design and validation of a disease network of inflammatory processes in the NSG-UC mouse model. Henrika Jodeleit, et al. J Transl Med. 2017;15:265. PMC5745765, F9
Automatic matches of the figure's words to Homo sapiens gene names (unchecked): IFNG, IL33, TSLP, CD1A, TGFB1, HGF

Caption: Design of disease network based on mRNA expression analysis and effects of cytokines, chemokines and growth factors described in the literature. Attraction and stimulation of remodeling pathway by TARC
